Curated chemical-gene interactions, Comparative Toxicogenomics Database
Organism: Rattus norvegicus

The compound results in increased expression of protein modified form:
- Mapk1, Mapk3 (PMID 22639866)

The compound results in decreased expression of mRNA:
- Nefl (PMID 31969611)

The compound results in increased ADP-ribosylation of protein:
- Parp1 (PMID 16903875)

Interactions in context:
- thieno(2,3-c)isoquinolin-5-one inhibits the reaction [the compound results in increased expression of MAPK1 protein modified form] (PMID 22639866)
- thieno(2,3-c)isoquinolin-5-one inhibits the reaction [the compound results in increased expression of MAPK3 protein modified form] (PMID 22639866)
- 3-(2-((phenylamino)carbonyl)ethenyl)-4,6-dichloroindole-2-carboxylic acid inhibits the reaction [the compound results in decreased expression of NEFL mRNA] (PMID 31969611)
- 6-Cyano-7-nitroquinoxaline-2,3-dione inhibits the reaction [the compound results in decreased expression of NEFL mRNA] (PMID 31969611)
- Dizocilpine Maleate inhibits the reaction [the compound results in decreased expression of NEFL mRNA] (PMID 31969611)
- Memantine inhibits the reaction [the compound results in decreased expression of NEFL mRNA] (PMID 31969611)

Effects on cell and tissue processes:
- the compound results in increased activation of protein kinase B activity, in Hippocampus (PMID 22639866)
- thieno(2,3-c)isoquinolin-5-one inhibits the reaction [the compound results in increased activation of protein kinase B activity], in Hippocampus (PMID 22639866)
- the compound results in increased ATP metabolic process, in Retina (PMID 16903875)
- [the compound results in increased ATP metabolic process] which results in decreased abundance of Adenosine Triphosphate, in Retina (PMID 16903875)
- N-(oxo-5,6-dihydrophenanthridin-2-yl)-N,N-dimethylacetamide hydrochloride inhibits the reaction [the compound results in increased ATP metabolic process], in Retina (PMID 16903875)
- N-(oxo-5,6-dihydrophenanthridin-2-yl)-N,N-dimethylacetamide hydrochloride inhibits the reaction [[the compound results in increased ATP metabolic process] which results in decreased abundance of Adenosine Triphosphate], in Retina (PMID 16903875)
- bisphenol A promotes the reaction [the compound results in increased calcium ion import], in Hippocampus, Neurons, Cells, Cultured, Intracellular Space (PMID 30707916)
- Dizocilpine Maleate inhibits the reaction [bisphenol A promotes the reaction [the compound results in increased calcium ion import]], in Hippocampus, Neurons, Cells, Cultured, Intracellular Space (PMID 30707916)
- Dizocilpine Maleate inhibits the reaction [the compound results in increased calcium ion import], in Hippocampus, Neurons, Cells, Cultured, Intracellular Space (PMID 30707916)
- the compound results in increased calcium ion import, in Hippocampus, Neurons, Cells, Cultured, Intracellular Space (PMID 30707916)
- nafamostat inhibits the reaction [the compound results in increased cell death], in Cerebral Cortex, Neurons, Cells, Cultured (PMID 31892740)
- the compound results in increased cell death, in Cerebral Cortex, Neurons, Cells, Cultured (PMID 31892740)
- the compound promotes the reaction [Magnesium affects cellular calcium ion homeostasis], in Hippocampus, Neurons, Cells, Cultured (PMID 27262380)
- Dizocilpine Maleate inhibits the reaction [the compound results in decreased cellular metabolic process], in Embryo, Mammalian, Cerebral Cortex, Cells, Cultured (PMID 30822420)
- the compound results in decreased cellular metabolic process, in Embryo, Mammalian, Cerebral Cortex, Cells, Cultured (PMID 30822420)
- the compound results in increased evoked excitatory postsynaptic potential, in CA1 Region, Hippocampal, Pyramidal Cells (PMID 34536444)
- Memantine analog inhibits the reaction [the compound results in increased NMDA selective glutamate receptor signaling pathway], in Cerebellum, Neurons, Cells, Cultured (PMID 32092300)
- Memantine inhibits the reaction [the compound results in increased NMDA selective glutamate receptor signaling pathway], in Cerebellum, Neurons, Cells, Cultured (PMID 32092300)
- the compound results in increased NMDA selective glutamate receptor signaling pathway, in Cerebellum, Neurons, Cells, Cultured (PMID 32092300)
- the compound results in decreased plasma membrane organization, in Retina (PMID 16903875)
- the compound results in increased positive regulation of apoptotic process, in Retina (PMID 16903875)
- N-(oxo-5,6-dihydrophenanthridin-2-yl)-N,N-dimethylacetamide hydrochloride promotes the reaction [the compound results in increased positive regulation of apoptotic process], in Retina (PMID 16903875)
- Glycine promotes the reaction [the compound results in increased positive regulation of glutamate receptor signaling pathway], in Cerebral Cortex, Cell Membrane (PMID 30769291)
- Glycine promotes the reaction [[the compound results in increased positive regulation of glutamate receptor signaling pathway] which results in increased susceptibility to Dizocilpine Maleate], in Cerebral Cortex, Cell Membrane (PMID 30769291)
- the compound results in increased positive regulation of glutamate receptor signaling pathway, in Cerebral Cortex, Cell Membrane (PMID 30769291)
- [the compound results in increased positive regulation of glutamate receptor signaling pathway] which results in increased susceptibility to Dizocilpine Maleate, in Cerebral Cortex, Cell Membrane (PMID 30769291)
- the compound results in increased positive regulation of necrotic cell death, in Retina (PMID 16903875)
- the compound results in increased positive regulation of neuronal action potential, in Embryo, Mammalian, Hippocampus, Neurons, Cells, Cultured (PMID 34536444)
- 3-(2-((phenylamino)carbonyl)ethenyl)-4,6-dichloroindole-2-carboxylic acid inhibits the reaction [the compound results in increased positive regulation of neuron death], in Retinal Ganglion Cells (PMID 31969611)
- benzyloxycarbonylvalyl-alanyl-aspartyl fluoromethyl ketone inhibits the reaction [the compound inhibits the reaction [[Oxygen deficiency co-treated with Glucose deficiency] results in increased positive regulation of neuron death]], in CA1 Region, Hippocampal (PMID 22639866)
- the compound inhibits the reaction [[Oxygen deficiency co-treated with Glucose deficiency] results in increased positive regulation of neuron death], in CA1 Region, Hippocampal (PMID 22639866)
- the compound results in increased positive regulation of neuron death, in Retinal Ganglion Cells (PMID 16903875, 31969611)
- the compound results in increased positive regulation of neuron death, in CA1 Region, Hippocampal (PMID 22639866)
- the compound results in increased positive regulation of neuron death, in Retinal Horizontal Cells (PMID 31969611)
- N-(oxo-5,6-dihydrophenanthridin-2-yl)-N,N-dimethylacetamide hydrochloride inhibits the reaction [the compound results in increased positive regulation of neuron death], in Retinal Ganglion Cells (PMID 16903875)
- thieno(2,3-c)isoquinolin-5-one inhibits the reaction [the compound inhibits the reaction [[Oxygen deficiency co-treated with Glucose deficiency] results in increased positive regulation of neuron death]], in CA1 Region, Hippocampal (PMID 22639866)
- 3-aminobenzamide inhibits the reaction [the compound results in increased protein poly-ADP-ribosylation], in Retina (PMID 16903875)
- the compound results in increased protein poly-ADP-ribosylation, in Retina (PMID 16903875)
- the compound results in increased protein poly-ADP-ribosylation, in Hippocampus (PMID 22639866)
- N-(oxo-5,6-dihydrophenanthridin-2-yl)-N,N-dimethylacetamide hydrochloride inhibits the reaction [the compound results in increased protein poly-ADP-ribosylation], in Retina (PMID 16903875)
- thieno(2,3-c)isoquinolin-5-one inhibits the reaction [the compound results in increased protein poly-ADP-ribosylation], in Hippocampus (PMID 22639866)
- 3-(2-((phenylamino)carbonyl)ethenyl)-4,6-dichloroindole-2-carboxylic acid inhibits the reaction [the compound results in decreased retina homeostasis], in Retina (PMID 31969611)
- the compound results in decreased retina homeostasis, in Retina (PMID 31969611)
- ifenprodil inhibits the reaction [the compound results in decreased retina layer formation], in Retina (PMID 31892740)
- nafamostat analog inhibits the reaction [the compound results in decreased retina layer formation], in Retina (PMID 31892740)
- nafamostat inhibits the reaction [the compound results in decreased retina layer formation], in Retina (PMID 31892740)
- the compound results in decreased retina layer formation, in Retina (PMID 31892740)
- Spermidine inhibits the reaction [ifenprodil inhibits the reaction [the compound results in decreased retina layer formation]], in Retina (PMID 31892740)
- Spermidine inhibits the reaction [nafamostat inhibits the reaction [the compound results in decreased retina layer formation]], in Retina (PMID 31892740)
- ifenprodil inhibits the reaction [the compound results in decreased retina morphogenesis in camera-type eye], in Retina (PMID 31892740)
- nafamostat analog inhibits the reaction [the compound results in decreased retina morphogenesis in camera-type eye], in Retina (PMID 31892740)
- nafamostat inhibits the reaction [the compound results in decreased retina morphogenesis in camera-type eye], in Retina (PMID 31892740)
- the compound results in decreased retina morphogenesis in camera-type eye, in Retina (PMID 31892740)
- Spermidine inhibits the reaction [ifenprodil inhibits the reaction [the compound results in decreased retina morphogenesis in camera-type eye]], in Retina (PMID 31892740)
- Spermidine inhibits the reaction [nafamostat inhibits the reaction [the compound results in decreased retina morphogenesis in camera-type eye]], in Retina (PMID 31892740)
- the compound results in decreased trans-synaptic signaling, in Embryo, Mammalian, Hippocampus, Neurons, Cells, Cultured (PMID 34536444)

Compound: N-Methylaspartate (MeSH D016202)
